Pathway: L-arginine biosynthesis
Organism: Staphylococcus aureus (strain NCTC 8325 / PS 47)

Class: Amino-acid biosynthesis

Regulator: Arginine repressor, gene argR (SAOUHSC_01617), UniProt Q2FY49
  Location: Cytoplasm
  Function: Regulates arginine biosynthesis genes.

Sub-pathway: N(2)-acetyl-L-ornithine from L-glutamate
Step 2 of 4: Acetylglutamate kinase, gene argB (SAOUHSC_00147), UniProt Q2G1H6, EC 2.7.2.8
  N-acetyl-L-glutamate + ATP = N-acetyl-L-glutamyl 5-phosphate + ADP [RHEA:14629]
  Location: Cytoplasm
  Function: Catalyzes the ATP-dependent phosphorylation of N-acetyl-L-glutamate.
  Evidence for the pathway: by sequence model
Step 3 of 4: N-acetyl-gamma-glutamyl-phosphate reductase, gene argC (SAOUHSC_00149), UniProt Q2G1H4, EC 1.2.1.38
  N-acetyl-L-glutamate 5-semialdehyde + phosphate + NADP(+) = N-acetyl-L-glutamyl 5-phosphate + NADPH + H(+) [RHEA:21588]
  Location: Cytoplasm
  Evidence for the pathway: by sequence model

Sub-pathway: carbamoyl phosphate from bicarbonate
Step 1 of 1: Carbamoyl phosphate synthase large chain, gene carB (SAOUHSC_01170), UniProt Q2FZ72, EC 6.3.4.16, 6.3.5.5
  hydrogencarbonate + L-glutamine + 2 ATP + H2O = carbamoyl phosphate + L-glutamate + 2 ADP + phosphate + 2 H(+) [RHEA:18633]
  hydrogencarbonate + NH4(+) + 2 ATP = carbamoyl phosphate + 2 ADP + phosphate + 2 H(+) [RHEA:18029]
  Cofactors: Mg(2+), Mn(2+)
  Evidence for the pathway: by sequence model

Sub-pathway: L-arginine from L-ornithine and carbamoyl phosphate
Step 2 of 3: Argininosuccinate synthase, gene argG (SAOUHSC_00899), UniProt Q2FZU1, EC 6.3.4.5
  L-citrulline + L-aspartate + ATP = 2-(N(omega)-L-arginino)succinate + AMP + diphosphate + H(+) [RHEA:10932]
  Location: Cytoplasm
  Evidence for the pathway: by sequence model
Step 3 of 3: Argininosuccinate lyase, gene argH (SAOUHSC_00898), UniProt Q2FZU2, EC 4.3.2.1
  2-(N(omega)-L-arginino)succinate = fumarate + L-arginine [RHEA:24020]
  Location: Cytoplasm
  Evidence for the pathway: by sequence model
